Aldosterone: Role in the Cardiometabolic Syndrome and Resistant Hypertension
Aldosterone: Role in the Cardiometabolic Syndrome and Resistant Hypertension. Adam Whaley-Connell, et al. Prog Cardiovasc Dis. ;52(5):401-409. PMC2841057, F1

Aldosterone is synthesized in the zona glomerulosa of the adrenal gland in response to angiotensin II (Ang II), adrenocorticotropin (ACTH), potassium, and lipid soluble factor(s) produced in fat tissue ()., The classical genomic pathway of aldosterone action involves binding to cytosolic MRs and subsequent translocation to the nucleus, gene transcription, and translation of effector proteins involved in regulating sodium and potassium balance across renal tubular epithelial cells., Aldosterone also exerts rapid, non-genomic effects that mediate maladaptive tissue remodeling throughout the cardiovascular and central nervous system, further perpetuating the CMS, insulin resistance, and the hypertensive state. The non-genomic pathways of aldosterone are independent of renal tubular reabsorption of sodium and volume expansion and utilize rapid activation of the tyrosine kinase signaling and subsequent downstream activation of extracellular receptor kinase (ERK1/2), Rho kinase, and protein kinase (PKC) in association with increased cytosolic calcium and generation of reactive oxygen species (ROS).,– The consequences of activating these pathways are increased NADPH oxidase activation/ROS generation, mitochondrial electron transport uncoupling, and downstream activation of redox-sensitive serine kinases (–).,,, As MRs are expressed in numerous tissues, elevated circulating aldosterone levels signaling via nongenomic as well as genomic mechanisms result in a number of maladaptive tissuespecific effects ().

Text mining of the figure suggests these Homo sapiens genes: AR, ATR, AIR, IRS1
